gellan degradation

3 reactions in ModelSEED biochemistry, ordered through shared intermediates.

1. gellan lyase (rxn22731): Gellan <=> beta-D-4-Deoxy-delta4-GlcA-(1->4)-beta-D-Glc-(1->4)-alpha-L-Rha-(1->3)-beta-D-Glc. EC 4.2.2.25
2. beta-D-4-deoxy-Delta4-GlcAp-(1->4)-beta-D-Glcp-(1->4)-alpha-L-Rhap-(1->3)-beta-D-Glcp beta-D-4-deoxy-Delta4-GlcAp hydrolase (rxn16672): H2O + beta-D-4-Deoxy-delta4-GlcA-(1->4)-beta-D-Glc-(1->4)-alpha-L-Rha-(1->3)-beta-D-Glc <=> 5-Dehydro-4-deoxy-D-glucuronate + beta-D-Glc-(1->4)-alpha-L-Rha-(1->3)-beta-D-Glc. EC 3.2.1.179; dG'0 -3.1 +/- 0.5 kcal/mol (eQuilibrator)
3. unsaturated glucuronyl hydrolase (ambiguous) (rxn22732): H2O + beta-D-4-Deoxy-delta4-GlcA-(1->4)-beta-D-Glc-(1->4)-alpha-L-Rha-(1->3)-beta-D-Glc <=> 5-keto-4-deoxyuronate + beta-D-Glc-(1->4)-alpha-L-Rha-(1->3)-beta-D-Glc. EC 3.2.1.179; dG'0 4.9 +/- 0.7 kcal/mol (eQuilibrator)

Classes: Polysaccharide Degradation; Polymeric Compound Degradation; Carbohydrate Degradation; Degradation/Utilization/Assimilation